Drug: Setoperone (USAN/INN)
KEGG drug D02686

[Properties]
  Formula: C21H24FN3O2S
  Exact mass: 401.1573
  Mol weight: 401.50

[Efficacy]
  Antipsychotic

[Targets]
  HTR2

[Pathways of the targets]
  Neuroactive ligand-receptor interaction (hsa04080)
  Serotonergic synapse (hsa04726)

[Interactions]
  Drug interaction

[Class]
  Neuropsychiatric agent
  DG03200  Antipsychotic agent
  DG01940  Butyrophenone derivative

[Classification]
  Drug groups > Neuropsychiatric agent > DG03200  Antipsychotic agent > DG01940  Butyrophenone derivative
  Target-based classification of drugs > G Protein-coupled receptors > Rhodopsin family > Serotonin > HTR2

[Comment]
  Butyrophenone derivative

[Cross-references]
  CAS: 86487-64-1
  PubChem: 17396855
  LigandBox: D02686
  NIKKAJI: J23.310B
